Organism: Cricetulus griseus (Chinese hamster) (Cricetulus barabensis griseus)

Member: Bifunctional UDP-N-acetylglucosamine 2-epimerase/N-acetylmannosamine kinase, gene GNE, UniProt Q7TQ49, EC 3.2.1.183, 2.7.1.60
  UDP-N-acetyl-alpha-D-glucosamine + H2O => aldehydo-N-acetyl-D-mannosamine + UDP + H(+) [RHEA:30683] PMID:14561743
  an N-acyl-D-mannosamine + ATP => an N-acyl-D-mannosamine 6-phosphate + ADP + H(+) [RHEA:23832]
  Regulation: The UDP-N-acetylglucosamine 2-epimerase activity, in contrast to the N-acetylmannosamine kinase activity, exhibits allosteric regulation by cytidine monophosphate-N-acetylneuraminic acid (CMP-Neu5Ac), the end product of neuraminic acid biosynthesis (By similarity). Moreover, the activity is contingent upon the oligomeric state of the enzyme. The monomeric form is inactive, while the dimeric form selectively catalyzes the phosphorylation of N-acetylmannosamine. The hexameric form, on the other hand, demonstrates full proficiency in both enzyme activities (By similarity). Furthermore, the UDP-N-acetylglucosamine 2-epimerase activity is increased by PKC-mediated phosphorylation (By similarity).
  Location: Cytoplasm, cytosol
  Evidence for the pathway: by similarity

Pathway: N-acetylneuraminate biosynthesis (amino-sugar metabolism) in Cricetulus griseus (Chinese hamster) (Cricetulus barabensis griseus).
